# C1a-C1a:C1z+*-*+C2c:*-*; C1a-C1a:C1z+*-*+C2c:*-*; C1x-C1b:C1z+*-*+O2b:C2x-C2b; C1z-C2b:C1a+C1x-*+*:C1x+C1z-C1b+C2c; C1z-C2c:C1a+C2y+*-*+*+C1a:C1x+C1z-C1b+C2b; C2a-C1a:*-*:C2y-C2c; C2y-C2c:C1z+*-*+C1a:C1x+C2a-C2b+C1a
KEGG reaction class RC00690 (atom-type changes at the reaction centre, the different atoms and the matched atoms)

## Substrate-product pairs
- trans,trans-Farnesyl diphosphate / Trichodiene

## Reactions
- trans,trans-Farnesyl diphosphate <=> Trichodiene + Diphosphate (R02306)

## Pathways
- Sesquiterpenoid and triterpenoid biosynthesis (rn00909)

## Orthologs
- trichodiene synthase [EC:4.2.3.6] (K12249)
